# protein Jade-1
KEGG ortholog K11347
Symbol: JADE1, PHF17

## Functional classification
  KEGG Orthology (KO) > Brite Hierarchies > Protein families: genetic information processing > Chromosome and associated proteins
  Chromosome and associated proteins > Eukaryotic type > Histone modification proteins > HAT complexes > HBO1 complex

## Genes in model organisms
  Homo sapiens (human): JADE1
  Mus musculus (house mouse): Jade1
  Rattus norvegicus (rat): Jade1
  Danio rerio (zebrafish): jade1

## References
  Panchenko MV et al. von Hippel-Lindau partner Jade-1 is a transcriptional co-activator associated with histone acetyltransferase activity. J Biol Chem 279:56032-41 (2004) doi:10.1074/jbc.M410487200
